Gusb mouse PMID:27053151
Organism: Mus musculus
Type: Gene Ontology causal activity model
Gene products: Gusb

Activities in causal order:
1. activity of Gusb [mutant phenotype: PMID 27053151]
   is causally upstream of or within step 2 (gene expression) [mutant phenotype: PMID 27053151]
2. gene expression
   occurs in: hippocampus [PMID 27053151]